Signalling family: THPO signalling
Organism: Mus musculus
Source: CellChatDB v2

Ligand -> receptor pairs (+ joins subunits):
1. Thpo -> Mpl (secreted signaling; KEGG: mmu04060)

Ligand-side genes: Thpo (Thrombopoietin)
Receptor genes: Mpl (Thrombopoietin receptor)